Organism: Pseudomonas aeruginosa (strain UCBPP-PA14)

Sub-pathway: isopentenyl diphosphate from 1-deoxy-D-xylulose 5-phosphate
Step 1 of 6: 1-deoxy-D-xylulose 5-phosphate reductoisomerase, gene dxr (PA14_17130), UniProt Q02RC2, EC 1.1.1.267
  1-deoxy-D-xylulose 5-phosphate + NADPH + H(+) => 2-C-methyl-D-erythritol 4-phosphate + NADP(+) [RHEA:13717]
  Cofactors: Mg(2+), Mn(2+)
  Evidence for the pathway: by sequence model
Step 2 of 6: 2-C-methyl-D-erythritol 4-phosphate cytidylyltransferase, gene ispD (PA14_17340), UniProt Q02RA5, EC 2.7.7.60
  2-C-methyl-D-erythritol 4-phosphate + CTP + H(+) = 4-CDP-2-C-methyl-D-erythritol + diphosphate [RHEA:13429]
  Evidence for the pathway: by sequence model
Step 3 of 6: 4-diphosphocytidyl-2-C-methyl-D-erythritol kinase, gene ispE (PA14_61750), UniProt Q02G05, EC 2.7.1.148
  4-CDP-2-C-methyl-D-erythritol + ATP = 4-CDP-2-C-methyl-D-erythritol 2-phosphate + ADP + H(+) [RHEA:18437]
  Function: Catalyzes the phosphorylation of the position 2 hydroxy group of 4-diphosphocytidyl-2C-methyl-D-erythritol.
  Evidence for the pathway: by sequence model
Step 4 of 6: 2-C-methyl-D-erythritol 2,4-cyclodiphosphate synthase, gene ispF (PA14_17420), UniProt Q02R99, EC 4.6.1.12
  4-CDP-2-C-methyl-D-erythritol 2-phosphate = 2-C-methyl-D-erythritol 2,4-cyclic diphosphate + CMP [RHEA:23864]
  Cofactors: a divalent metal cation
  Evidence for the pathway: by sequence model
Step 5 of 6: 4-hydroxy-3-methylbut-2-en-1-yl diphosphate synthase (flavodoxin), gene ispG (PA14_14880), UniProt Q02RV7, EC 1.17.7.3
  (2E)-4-hydroxy-3-methylbut-2-enyl diphosphate + oxidized [flavodoxin] + H2O + 2 H(+) = 2-C-methyl-D-erythritol 2,4-cyclic diphosphate + reduced [flavodoxin] [RHEA:43604]
  Cofactors: [4Fe-4S] cluster
  Function: Converts 2C-methyl-D-erythritol 2,4-cyclodiphosphate (ME-2,4cPP) into 1-hydroxy-2-methyl-2-(E)-butenyl 4-diphosphate.
  Evidence for the pathway: by sequence model
Step 6 of 6: 4-hydroxy-3-methylbut-2-enyl diphosphate reductase, gene ispH (PA14_60330), UniProt Q02GC0, EC 1.17.7.4
  isopentenyl diphosphate + 2 oxidized [2Fe-2S]-[ferredoxin] + H2O = (2E)-4-hydroxy-3-methylbut-2-enyl diphosphate + 2 reduced [2Fe-2S]-[ferredoxin] + 2 H(+) [RHEA:24488]
  dimethylallyl diphosphate + 2 oxidized [2Fe-2S]-[ferredoxin] + H2O = (2E)-4-hydroxy-3-methylbut-2-enyl diphosphate + 2 reduced [2Fe-2S]-[ferredoxin] + 2 H(+) [RHEA:24825]
  Cofactors: [4Fe-4S] cluster
  Function: Catalyzes the conversion of 1-hydroxy-2-methyl-2-(E)-butenyl 4-diphosphate (HMBPP) into a mixture of isopentenyl diphosphate (IPP) and dimethylallyl diphosphate (DMAPP). Acts in the terminal step of the DOXP/MEP pathway for isoprenoid precursor biosynthesis.
  Evidence for the pathway: by sequence model

Pathway: isopentenyl diphosphate biosynthesis via DXP pathway (isoprenoid biosynthesis) in Pseudomonas aeruginosa (strain UCBPP-PA14).
